Pathway figure: Schematic representation of light inputs into the brain clock of Drosophila larvae
Paper: Identifying Specific Light Inputs for Each Subgroup of Brain Clock Neurons in Drosophila Larvae. André Klarsfeld, et al. J Neurosci. 2011 Nov 30;31(48):17406-17415. PMC6623821, F11
Candidate Drosophila melanogaster genes, from OCR of the figure and alias matching: Rh5, Rh6, Pdf

Caption: Schematic representation of light inputs into the brain clock of Drosophila larvae. For simplicity, the left hemisphere displays pathways active when only CRY is activated (visual system-ablated or rh52;rh61 mutant larvae), whereas the right hemisphere displays pathways active when only the visual system is activated (cry mutants). Each of the four neuronal groups has its own unique combination of light inputs, as indicated by different colors (). The CRY+ neurons are in blue (dark blue for PDF+ LNs; light blue for DN1s). In the absence of CRY, the DN1s require PDF signaling from the LNs to see light (arrow on right hemisphere). Thus, they have no direct connection to the visual system. The DN2s (gray) require PDF for entrainment both via the visual system and via CRY (arrow on both sides of the brain). The CRY− fifth LN (orange) can see light both via a direct connection to the visual system (like the other four LNs) and via a PDF-independent pathway, which enables entrainment even in the absence of the visual system. This pathway must originate from other CRY+ cells, since CRY and the visual system are the only light inputs to the brain clock. The question marks thus indicate the possible involvement of a direct connection between the corresponding clock neurons.
